A biochemical reaction

Equation
20beta-Dihydrocortisol + NAD+ <=> Cortisol + NADH + H+

This reaction is 20beta-dihydrocortisol:NAD+ 20-oxidoreductase.
KEGG reaction R13605

Enzymes
20beta-hydroxysteroid dehydrogenase (EC 1.1.1.442)
